A biosynthetic gene cluster
Organism: Streptomyces sp. YIM 56141 (NCBI taxon 1211968)
Biosynthetic class: PKS, Trans-AT type I
Locus: JX014302.1. Evidence linking the locus to the compound: Knock-out studies
Annotation: completeness complete, quality questionable.

Genes, in cluster order
AFO59859.1 (249 aa, + strand): hypothetical protein
AFO59860.1 (258 aa, + strand): hypothetical protein
AFO59861.1 (141 aa, + strand): hypothetical protein
ChxA (AFO59862.1; 1123 aa, - strand): ChxA. role: regulation
ChxB (AFO59863.1; 291 aa, + strand): ChxB. role: scaffold biosynthesis; domain order PKS_AT
ChxC (AFO59864.1; 85 aa, + strand): ChxC. role: precursor biosynthesis; domain order PP-binding
ChxD (AFO59865.1; 678 aa, + strand): amidotransferase. role: precursor biosynthesis; domains GATase_7, Asn_synthase
ChxE (AFO59866.1; 6918 aa, + strand): ChxE. role: scaffold biosynthesis (shown by knock-out); domain order PKS_KS(Trans-AT-KS) - Trans-AT_docking - PKS_DH2 - PKS_KR - PP-binding - PKS_KS(Trans-AT-KS) - PP-binding - PKS_KS(Trans-AT-KS) - PKS_DHt - PKS_KR - PKS_PP - PKS_KS(Trans-AT-KS) - Trans-AT_docking - ACP - PKS_KS(Trans-AT-KS) - PKS_DHt - PKS_DH2 - PKS_KR - cMT - PKS_PP - Thioesterase
ChxF (AFO59867.1; 319 aa, + strand): ChxF. role: regulation
ChxG (AFO59868.1; 364 aa, - strand): the OYE family of flavoprotein oxidoreductase. role: tailoring (shown by knock-out)
ChxH (AFO59869.1; 262 aa, + strand): ChxH. role: tailoring (shown by activity assay); domain order PKS_KR
ChxI (AFO59870.1; 397 aa, + strand): ChxI. role: tailoring (shown by knock-out); domains p450
ChxJ (AFO59871.1; 1148 aa, + strand): three-domain carboxylic acid reductase. role: tailoring (shown by knock-out); domain order AMP-binding - PP-binding - TD
AFO59872.1 (129 aa, + strand): hypothetical protein
AFO59873.1 (885 aa, + strand): hypothetical protein. predicted role: biosynthetic; domains Pkinase, LANC_like
AFO59874.1 (78 aa, - strand): hypothetical protein
AFO59875.1 (70 aa, + strand): hypothetical protein
AFO59876.1 (87 aa, - strand): hypothetical protein

References: PMID 24815182, PMID 21139626

This cluster makes cycloheximide (MIBiG BGC0000175).

Compounds
cycloheximide: C15H23NO4, 281.1627 Da; SMILES [H][C@@](O)(CC1CC(=O)NC(=O)C1)[C@@]1([H])C[C@@H](C)C[C@H](C)C1=O; bioactivity: antifungal, inhibitor; database ids npatlas:NPA012393, pubchem:6197